EC 3.2.1.83: kappa-carrageenase (BRENDA) (part 3 of 3)
Reaction: Endohydrolysis of (1->4)-beta-D-linkages between D-galactose 4-sulfate and 3,6-anhydro-D-galactose in kappa-carrageenans

Protein in Pedobacter hainanensis 13-Q: isolated from seaside soil under the stacks of red algae in Hainan province of China [Sun 2014]
Natural substrates and products in Pedobacter hainanensis 13-Q: kappa-carrageen + H2O -> ? [Sun 2014]
Substrates and products in Pedobacter hainanensis 13-Q: kappa-carrageen + H2O -> carrageenan oligosaccharide (the enzyme cleaves kappa-carrageenan at the internal beta-1,4 linkage of kappa-carrageenan; product: the enzyme degrades kappa-carrageenan to sulfated oligosaccharides with even-numbered degree of polymerization, of which the tetrasaccharide was the major product, identification and structural analysis by mass spectrometry, overview. Each carrageenan oligosaccharide is composed of An-G4S-type neocarrabiose units, which consisted of a 3,6-anhydro-alpha-D-galactose residue in the nonreducing end and a beta-D-galactose-4-sulfate residue in the reducing end) [Sun 2014]

Protein in Cellulosimicrobium cellulans / Kappaphycus alvarezii: studied in [Chauhan 2016]
Natural substrates and products in Cellulosimicrobium cellulans / Kappaphycus alvarezii: kappa-carrageen + H2O -> D-galactose + ? (the enzyme cleaves the internal beta-(1-4) linkages of kappa-carrageenan yielding a series of even-numbered oligosaccharides) [Chauhan 2016]
Localisation in Cellulosimicrobium cellulans / Kappaphycus alvarezii: extracellular [Chauhan 2016]

Protein in Wenyingzhuangia aestuarii OF219: A0A223FUT7 [Shen 2018]
Natural substrates and products in Wenyingzhuangia aestuarii OF219: kappa-carrageen + H2O -> kappa-neocarratetraose + kappa-neocarrabiose [Shen 2018]
Substrates and products in Wenyingzhuangia aestuarii OF219: the enzyme is incapable of hydrolyzing iota-carrageenan, lambda-carrageenan and agarose [Shen 2018]

Protein in Alatospora acuminata / Alatospora flagellata / Amniculicola longissima / Anguillospora crassa / Aquanectria penicillioides / Articulospora tetracladia / Calcalispora hiemalis / Clavariopsis aquatica / Culicidospora gravida / Dactylella aquatica / Dendrospora erecta / Gyoerffyella gemellipara / Gyoerffyella rotula / Gyoerffyella speciosa / Heliscella stellata / Lateriramulosa uni-inflata / Lemonniera aquatica / Lemonniera centrosphaera / Lemonniera cornuta / Lemonniera terrestris / Margaritispora aquatica / Neonectria lugdunensis / Pleuropedium tricladioides / Pyramidospora densa / Sigmoidea prolifera / Taeniospora gracilis / Tetrachaetum elegans / Tetracladium marchalianum / Tetracladium maxilliforme / Tetracladium setigerum / Tricellula aquatica / Tricladium splendens / Varicosporium elodeae / Ypsilina graminea: studied in [Zemek 1985]
Substrates and products in Alatospora acuminata / Alatospora flagellata / Amniculicola longissima / Anguillospora crassa / Aquanectria penicillioides / Articulospora tetracladia / Calcalispora hiemalis / Clavariopsis aquatica / Culicidospora gravida / Dactylella aquatica / Dendrospora erecta / Gyoerffyella gemellipara / Gyoerffyella rotula / Gyoerffyella speciosa / Heliscella stellata / Lateriramulosa uni-inflata / Lemonniera aquatica / Lemonniera centrosphaera / Lemonniera cornuta / Lemonniera terrestris / Margaritispora aquatica / Neonectria lugdunensis / Pleuropedium tricladioides / Pyramidospora densa / Sigmoidea prolifera / Taeniospora gracilis / Tetrachaetum elegans / Tetracladium marchalianum / Tetracladium maxilliforme / Tetracladium setigerum / Tricellula aquatica / Tricladium splendens / Varicosporium elodeae / Ypsilina graminea: kappa-carrageenan + H2O -> ? [Zemek 1985]

Protein in Cytophaga sp. MCA-2: studied in [Hu 2006]
Substrates and products in Cytophaga sp. MCA-2: kappa-carrageenan + H2O -> ? (low-molecular-weight carrageenan oligosaccharides are obtained. Antitumor activities of the oligosaccharides are tested on Sarcoma 180 tumor transplanted in mice. The carrageenan oligosaccharide show much higher tumor inhibition (70.8%) and catalase activity at a dosage of 100 mg/kg compared with the control group) [Hu 2006]

Protein in Tamlana sp. HC4: studied in [Sun 2010]
Substrates and products in Tamlana sp. HC4: kappa-carrageenan + H2O -> kappa-neocarrabiose sulfate + D-galactose (the enzyme degrades kappa-carrageenan by hydrolyzing the beta-1,4 linkages to a series of homologous, even numbered oligosaccharides) [Sun 2010]

Protein in Pseudoalteromonas sp. AJ5-1: studied in [Ma 2010]
Substrates and products in Pseudoalteromonas sp. AJ5-1: kappa-carrageenan + H2O -> kappa-neocarrabiose sulfate + kappa-neocarratetraose sulfate + kappa-neocarrahexaose sulfate + kappa-neocarraoctaose sulfate + kappa-neocarradecaose sulfate + D-galactose (product: main end-products) [Ma 2010]

Protein in Pseudoalteromonas tetraodonis JAM-K142: cgk-k142a (E7FKF4) [Kobayashi 2012]
Natural substrates and products in Pseudoalteromonas tetraodonis JAM-K142: kappa-carrageen + H2O -> ? (the enzyme cleaves in an endo-fashion) [Kobayashi 2012]

Protein in Pedobacter hainanensis NJ-02: studied in [Zhu 2018]
Substrates and products in Pedobacter hainanensis NJ-02: kappa-carrageen + H2O -> kappa-neocarrahexaose + kappa-neocarratetraose + D-galactose [Zhu 2018]

Protein in Pseudoalteromonas carrageenovora ATCC 43555T: cgkA (P43478) [Matard-Mann 2017]
Natural substrates and products in Pseudoalteromonas carrageenovora ATCC 43555T: kappa-carrageen + H2O -> kappa-neocarratetraose + kappa-neocarrabiose [Matard-Mann 2017]

Protein in Zobellia galactanivorans DsijT: cgkA (G0L921) [Matard-Mann 2017]
Natural substrates and products in Zobellia galactanivorans DsijT: kappa-carrageen + H2O -> kappa-neocarrahexaose + kappa-neocarratetraose [Matard-Mann 2017]

Protein in Pseudoalteromonas carrageenovora ASY5: studied in [Li 2016]
Natural substrates and products in Pseudoalteromonas carrageenovora ASY5: kappa-carrageen + H2O -> ? (specific substrate) [Li 2016]

Protein in Thalassospira sp. Fjfst-332: studied in [Guo 2016]
Natural substrates and products in Thalassospira sp. Fjfst-332: kappa-carrageen + H2O -> ? [Guo 2016]

Protein in Pseudoalteromonas carrageenovora CICC 23819: studied in [Xu 2015]
Natural substrates and products in Pseudoalteromonas carrageenovora CICC 23819: kappa-carrageen + H2O -> kappa-neocarratetraose + kappa-neocarrabiose + D-galactose [Xu 2015]

Protein in no activity in Tricladium angulatum: studied in [Zemek 1985]

References:
[Zemek 1985] Zemek, J.; Marvanova, L.; Kuniak, L.; Kadlecikova, B. Hydrolytic enzymes in aquatic hyphomycetes (1985), Folia Microbiol. (Praha), 30, 363-372.
[Hu 2006] Hu, X.; Jiang, X.; Aubree, E.; Boulenguer, P.; Critchley, A.T. Preparation and in vivo antitumor activity of kappa-carrageenan oligosaccharides (2006), Pharm. Biol., 44, 646-650.
[Sun 2010] Sun, F.; Ma, Y.; Wang, Y.; Liu, Q. Purification and characterization of novel kappa-carrageenase from marine Tamlana sp. HC4 (2010), Chin. J. Oceanol. Limnol., 28, 1139-1145.
[Ma 2010] Ma, Y.; Dong, S.; Jiang, X.; Li, J.; Mou, H. PURIFICATION AND CHARACTERIZATION OF ?-CARRAGEENASE FROM MARINE BACTERIUM MUTANT STRAIN PSEUDOALTEROMONAS SP. AJ5-13 AND ITS DEGRADED PRODUCTS (2010), J. Food Biochem., 34, 661-678.
[Kobayashi 2012] Kobayashi, T.; Uchimura, K.; Koide, O.; Deguchi, S.; Horikoshi, K. Genetic and biochemical characterization of the Pseudoalteromonas tetraodonis alkaline kappa-carrageenase (2012), Biosci. Biotechnol. Biochem., 76, 506-511.
[Sun 2014] Sun, Y.; Liu, Y.; Jiang, K.; Wang, C.; Wang, Z.; Huang, L. Electrospray ionization mass spectrometric analysis of ?-carrageenan oligosaccharides obtained by degradation with kappa-carrageenase from Pedobacter hainanensis (2014), J. Agric. Food Chem., 62, 2398-2405.
[Chauhan 2016] Chauhan, P.S.; Saxena, A. Bacterial carrageenases an overview of production and biotechnological applications (2016), 3 Biotech, 6, 146 .
[Zhu 2018] Zhu, B.; Ni, F.; Ning, L.; Yao, Z.; Du, Y. Cloning and biochemical characterization of a novel kappa-carrageenase from newly isolated marine bacterium Pedobacter hainanensis NJ-02 (2018), Int. J. Biol. Macromol., 108, 1331-1338 .
[Shen 2018] Shen, J.; Chang, Y.; Chen, F.; Dong, S. Expression and characterization of a kappa-carrageenase from marine bacterium Wenyingzhuangia aestuarii OF219 A biotechnological tool for the depolymerization of kappa-carrageenan (2018), Int. J. Biol. Macromol., 112, 93-100 .
[Matard-Mann 2017] Matard-Mann, M.; Bernard, T.; Leroux, C.; Barbeyron, T.; Larocque, R.; Prechoux, A.; Jeudy, A.; Jam, M.; Nyvall Collen, P.; Michel, G.; Czjzek, M. Structural insights into marine carbohydrate degradation by family GH16 kappa-carrageenases (2017), J. Biol. Chem., 292, 19919-19934 .
[Li 2016] Li, J.; Ni, H.; Cai, H.; Zhu, Y.; Xiao, A. Cloning, expression, and enzymatic properties of kappa-carrageenase from Pseudoalteromonas carrageenovora (2016), Mod. Food Sci. Technol., 32, 72-77 .
[Guo 2016] Guo, J.; Zhang, L.; Lu, X.; Zeng, S.; Zhang, Y.; Xu, H.; Zheng, B. Medium optimization and fermentation kinetics for kappa-carrageenase production by Thalassospira sp. Fjfst-332 (2016), Molecules, 21, E1479 .
[Xu 2015] Xu, C.; Lin, Y.; Ni, H.; Zhu, Y.; Cai, H.; Xiao, A. Characterization of immobilized carrageenase on superparamagnetic nanoparticles for oligosaccharide preparation (2015), Nanosci. Nanotechnol. Lett., 7, 855-860 .